Possible Homo sapiens genes, matched automatically to the figure's text: IKBKG, IKBKB, RELA, SYT1, GORASP1, WNK1, CD40, ARHGEF7, ASCC1, H3P40, NFKB1, TLR1, TLR2, TLR3, TLR4, TLR5, TLR6, TLR7, TLR8, TLR9, TLR10, MYD88, CD8A, CD8B, CD4

Caption: Figure
Paper: Supramolecular co-assembly of self-adjuvanting nanofibrious peptide hydrogel enhances cancer vaccination by activating MyD88-dependent NF-κB signaling pathway without inflammation. Qi Su, et al. Bioact Mater. 2021 Nov;6(11):3924-3934. PMC8080410, GA1
Pathway figure: Supramolecular co-assembly of self-adjuvanting nanofibrious peptide hydrogel enhances cancer vaccination by activating MyD88-dependent NFKB signaling pathway without inflammation
